phosphate acetyltransferase / phosphate propionyltransferase (Phosphate acetyltransferase, pta, UniProt P0A9M8)

Organism: Escherichia coli K-12
EC: 2.3.1.8
Copies in the complex: 6

Function
Involved in phosphate acetyltransferase activity. Acetyl-CoA + phosphate = CoA + acetyl phosphate.

Reactions catalysed
Acetyl-CoA + Phosphate => Coenzyme A + Acetylphosphate